A KEGG ortholog group

Functional classification
KEGG Orthology (KO) > Brite Hierarchies > Protein families: genetic information processing > Transcription machinery
KEGG Orthology (KO) > Brite Hierarchies > Protein families: genetic information processing > Chromosome and associated proteins
Transcription machinery > Eukaryotic type > RNA polymerase II system > Coactivators > SAGA/TFTC/STAGA complex
Chromosome and associated proteins > Eukaryotic type > Histone modification proteins > HAT complexes > PCAF complex
Chromosome and associated proteins > Eukaryotic type > Histone modification proteins > HAT complexes > SAGA complex
Chromosome and associated proteins > Eukaryotic type > Histone modification proteins > HAT complexes > SLIK complex
Chromosome and associated proteins > Eukaryotic type > Histone modification proteins > HAT complexes > ADA-HAT complex
Chromosome and associated proteins > Eukaryotic type > Histone modification proteins > HAT complexes > HAT-A2 complex
Chromosome and associated proteins > Eukaryotic type > Histone modification proteins > HAT complexes > ATAC complex

The ortholog described above: transcriptional adapter 2-alpha
KEGG ortholog K11314
Symbol: TADA2A, ADA2

Genes in model organisms
Homo sapiens (human): TADA2A
Mus musculus (house mouse): Tada2a
Drosophila melanogaster (fruit fly): Ada2a
Saccharomyces cerevisiae (budding yeast): ADA2
Arabidopsis thaliana (thale cress): ADA2A, ADA2B
Rattus norvegicus (rat): Tada2a
Danio rerio (zebrafish): tada2a
Schizosaccharomyces pombe (fission yeast): ada2
Oryza sativa japonica (Japanese rice): ADA2

References
Balasubramanian R et al. Role of the Ada2 and Ada3 transcriptional coactivators in histone acetylation. J Biol Chem 277:7989-95 (2002) doi:10.1074/jbc.M110849200
Guelman S et al. The double-histone-acetyltransferase complex ATAC is essential for mammalian development. Mol Cell Biol 29:1176-88 (2009) doi:10.1128/MCB.01599-08
